Pathway figure: Transcriptome Analysis of Purple Pericarps in Common Wheat (Triticum aestivum L.)
Paper: Transcriptome Analysis of Purple Pericarps in Common Wheat (Triticum aestivum L.). Di Liu, et al. PLoS One. 2016;11(5):e0155428. PMC4865117, F4
Automatic matches of the figure's words to Homo sapiens gene names (unchecked): COL4A5, PTPRF, LYST, CAD, TIMM8A

Caption: Arrow shows the metabolic stream, abbreviation left or upward arrows represent the genes catalyzing the progress, the light abbreviation means these genes were found in assembly unigenes, the number represent the in crease time of the expression in purple pericarp against white pericarp.
